EC 1.97.1.1: chlorate reductase (BRENDA) (part 2 of 2)
Reaction: reduced acceptor + Chlorate = acceptor + H2O + Chlorite

pH optimum:
- cells grown at 0.1% NaCl; Sedimenticola selenatireducens [Liebensteiner 2016]
- pI: 4.55; Proteus mirabilis [Oltmann 1976]
- the enzyme shows a neutral pH optimum; Haloarcula vallismortis, Archaeoglobus fulgidus, Wolinella succinogenes, Sulfurospirillum multivorans, Haloferax denitrificans, Azospira oryzae, Dechloromonas agitata, Shewanella algae, Alicycliphilus denitrificans, Stutzerimonas chloritidismutans, Dechloromonas hortensis, Sporomusa ovata, Arcobacter sp. CAB, Moorella mulderi, Moorella stamsii, Moorella humiferrea, Azospira sp. [Liebensteiner 2016]
- the enzyme shows a neutral, slightly alkaline pH optimum; Dechlorospirillum anomalous [Liebensteiner 2016]
- the enzyme shows a neutral-basic pH optimum; Stutzerimonas chloritidismutans [Liebensteiner 2016]
- the enzyme shows a slightly acidic pH optimum; Moorella glycerini [Liebensteiner 2016]
- the enzyme shows a slitghly alkaline pH optimum; Sedimenticola selenatireducens [Liebensteiner 2016]
- 7.5; Stutzerimonas chloritidismutans [Wolterink 2003]
- 7.5 (activity assay); Ideonella dechloratans [Baecklund 2009]
- 7.5 (assay at); Sporomusa sp. [Balk 2010]
- 8; bacterium perc1ace, Haloferax mediterranei [Giblin 2001, Martínez-Espinosa 2015]
- 8.5; Pseudomonas sp. [Steinberg 2005]

pH range:
- 5.5-10 (50% of maximum activity at pH 5.5 and 10); Stutzerimonas chloritidismutans [Wolterink 2003]
- 5.5-6.5; Escherichia coli [Azoulay 1971]
- 5.5-9 (pH 5.0: about 85% of maximal activity, pH 9.0: about 75% of maximal activity); Haloferax mediterranei [Martínez-Espinosa 2015]
- 6-10; Pseudomonas sp., Dechlorosoma sp. [Steinberg 2005]

Temperature optimum:
- 30 °C (activity assay); Alicycliphilus denitrificans, Stutzerimonas chloritidismutans [Weelink 2008, Mehboob 2009]
- 30 °C (assay at); Sporomusa sp. [Balk 2010]
- 35 °C (the maximum specific chlorate reductase activity is detected in the presence of low NaCl concentrations at 35°C. At salt concentrations higher than 0.4 M, the maximum specific activity can be detected at higher temperatures (between 40°C and 45°C)); Haloferax mediterranei [Martínez-Espinosa 2015]
- 37 °C (assay at, optimal temperature); Sporomusa sp. [Balk 2010]
- 40 °C (assay at); Haloferax mediterranei [Martínez-Espinosa 2015]
- 40-45 °C (the maximum specific chlorate reductase activity is detected in the presence of low NaCl concentrations at 35°C. At salt concentrations higher than 0.4 M, the maximum specific activity can be detected at higher temperatures (between 40°C and 45°C)); Haloferax mediterranei [Martínez-Espinosa 2015]
- 45 °C; Azospira oryzae [Kengen 1999]
- 75 °C; Stutzerimonas chloritidismutans [Wolterink 2003]

pI:
- 8.6 (calculated pI of expressed GST-fusion protein); Ideonella dechloratans [Karlsson 2005]

Thermal stability:
- 60 °C (10 min, stable); Escherichia coli [Azoulay 1971]
- 63 °C (half-life: 12 min); Escherichia coli [Azoulay 1971]

Storage:
- 0°C, 40% glycerol, 8 d; Escherichia coli [Azoulay 1971]

Oxidation stability:
- oxygen sensitive, aerobically stored extracts show a half-life of inactivation of 2 to 3 d; Azospira oryzae [Kengen 1999]
- sensitive to oxygen exposure; Pseudomonas sp., Dechlorosoma sp. [Steinberg 2005]

Cloning:
- C-subunit expressed as GST-fusion protein in Escherichia coli BL21; Ideonella dechloratans [Karlsson 2005]
- gene clrA, phylogenetic analysis and tree, overview; Rhodoplanes roseus [Barnum 2020]
- gene cluster clrABDC, genetic organization, chlorate reductase is cotranscribed with cytochrome c, UniProt ID B3VLA9, and other downstream genes in the gene cluster for chlorate respiration of Ideonella dechloratans. In vivo production of a single polycistronic transcript covering eight open reading frames including clrABDC, cyc, mobB and arsR. Transcription levels of the cyc and clrA genes are compared to each other by the use of qRT-PCR in RNA preparations from cells grown under aerobic or chlorate reducing anaerobic conditions. The two genes show the same mRNA levels under both growth regimes, indicating that no transcription termination occurs between them. Higher transcription levels are observed at growth without external oxygen supply. Quantitative real-time RT-PCR expression analysis; Ideonella dechloratans [Hellberg Lindqvist 2015]
- gene pcrA, phylogenetic analysis and tree, overview; Rhodoplanes elegans, Rhodoplanes piscinae [Barnum 2020]

Purification:
- cell extracts are prepared; Alicycliphilus denitrificans, Stutzerimonas chloritidismutans [Weelink 2008, Mehboob 2009]
- inclusion bodies from Escherichia coli and native enzyme; Ideonella dechloratans [Karlsson 2005]
- periplasmatic extract is prepared; Ideonella dechloratans [Baecklund 2009]

Renaturation:
- refolding; Ideonella dechloratans [Karlsson 2005]

Application:
- analysis (proteomics-based methods are excellent tools for monitoring expression of perchlorate and chlorate-reducing enzyme systems in pure and mixed cultures, including environmental samples); Dechlorosoma sp., Dechloromonas hortensis [Bansal 2009]
- biotechnology (using a mass spectrometry (MS)-based proteomics approach signature peptides derived from chlorite dismutase and perchlorate reductase (subunit A and B) are identified as biomarkers of perchlorate presence and biodegradation. The biomarker peptides are detected at perchlorate concentrations as low as 0.1 mM and at different time-points in both pure cultures and within perchlorate-reducing environmental enrichment consortia. This technique can be a useful for monitoring bioremediation processes of other anthropogenic environmental contaminants with known metabolic pathways); Azospira oryzae, Dechlorosoma sp., Dechloromonas agitata, Dechloromonas hortensis, Dechlorospirillum anomalous [Bansal 2011]
- degradation ((per)chlorate-reducing microorganisms are useful for bioremediation of soils and sediments); Alicycliphilus denitrificans [Weelink 2008]
- degradation (bacterial reduction of chlorate and perchlorate in water); Azospira oryzae [Kengen 1999]
- degradation (since the saturated hydrocarbon fraction is the most abundant in crude oil, its biodegradation is quantitatively most important in oil bioremediation); Stutzerimonas chloritidismutans [Mehboob 2009]

Names used:
- chlorate reductase; Alicycliphilus denitrificans, Ideonella dechloratans, Stutzerimonas chloritidismutans, Dechlorosoma sp., Dechloromonas hortensis, Rhodoplanes roseus [Weelink 2008, Baecklund 2009, Mehboob 2009, Bansal 2009, Barnum 2020]
- chlorate reductase (involved in chlorate metabolism); Alicycliphilus sp. [Weelink 2008]
- clr; Alicycliphilus sp., Haloarcula marismortui, Haloarcula vallismortis, Haloferax volcanii, Haloferax mediterranei, Archaeoglobus fulgidus, Wolinella succinogenes, Ideonella dechloratans, Sulfurospirillum multivorans, Haloferax denitrificans, Azospira oryzae, Dechloromonas sp., Dechloromonas agitata, Shewanella algae, Dechloromonas aromatica, Alicycliphilus denitrificans, Stutzerimonas chloritidismutans, Dechloromonas hortensis, Sporomusa ovata, Arcobacter sp. CAB, Acinetobacter thermotoleranticus, Sedimenticola selenatireducens, Marinobacter vinifirmus, Vibrio dechloraticans, Moorella perchloratireducens, Moorella glycerini, Moorella mulderi, Moorella stamsii, Moorella humiferrea, Haloferax gibbonsii, Azospira sp., Rhodoplanes roseus [Weelink 2008, Liebensteiner 2016, Hellberg Lindqvist 2015, Barnum 2020]
- ClrA; Ideonella dechloratans [Lindqvist 2012]
- NarGH; Haloferax mediterranei [Martínez-Espinosa 2015]
- PCR; Rhodoplanes elegans, Rhodoplanes piscinae [Barnum 2020]
- perchlorate reductase; Dechlorosoma sp., Dechloromonas hortensis, Azospira oryzae, Dechloromonas agitata, Dechlorospirillum anomalous, Sporomusa sp., Rhodoplanes elegans, Rhodoplanes piscinae [Steinberg 2005, Bansal 2009, Bansal 2011, Balk 2010, Barnum 2020]

References:
[Oltmann 1976] Oltmann, L.F.; Reijnders, W.N.M.; Stouthamer, A.H. Characterization of purified nitrate reductase A and chlorate reductase C from Proteus mirabilis (1976), Arch. Microbiol., 1111, 25-35.
[Azoulay 1971] Azoulay, E.; Mutaftschiev, S.; Rosado de Sousa, M.L.M. Study of chlorate-resistant mutants in Escherichia coli K 12 (1971), Biochim. Biophys. Acta, 237, 579-590.
[Kengen 1999] Kengen, S.W.M.; Rikken, G.B.; Hagen, W.R.; Van Ginkel, C.G.; Stams, A.J.M. Purification and characterization of (per)chlorate reductase from the chlorate-respiring strain GR-1 (1999), J. Bacteriol., 181, 6706-6711.
[Giblin 2001] Giblin, T.; Frankenberger, W.T., Jr. Perchlorate and nitrate reductase activity in the perchlorate-respiring bacterium perclace (2001), Microbiol. Res., 156, 311-315.
[Steinberg 2005] Steinberg, L.M.; Trimble, J.J.; Logan, B.E. Enzymes responsible for chlorate reduction by Pseudomonas sp. are different from those used for perchlorate reduction by Azospira sp (2005), FEMS Microbiol. Lett., 247, 153-159.
[Wolterink 2003] Wolterink, A.F.; Schiltz, E.; Hagedoorn, P.L.; Hagen, W.R.; Kengen, S.W.; Stams, A.J. Characterization of the chlorate reductase from Pseudomonas chloritidismutans (2003), J. Bacteriol., 185, 3210-3213.
[Karlsson 2005] Karlsson, J.; Nilsson, T. The C subunit of Ideonella dechloratans chlorate reductase: expression, purification, refolding, and heme reconstitution (2005), Protein Expr. Purif., 41, 306-312.
[Weelink 2008] Weelink, S.A.; Tan, N.C.; ten Broeke, H.; van den Kieboom, C.; van Doesburg, W.; Langenhoff, A.A.; Gerritse, J.; Junca, H.; Stams, A.J. Isolation and characterization of Alicycliphilus denitrificans strain BC, which grows on benzene with chlorate as the electron acceptor (2008), Appl. Environ. Microbiol., 74, 6672-6681.
[Baecklund 2009] Baecklund, A.S.; Bohlin, J.; Gustavsson, N.; Nilsson, T. Periplasmic c cytochromes and chlorate reduction in Ideonella dechloratans (2009), Appl. Environ. Microbiol., 75, 2439-2445.
[Mehboob 2009] Mehboob, F.; Junca, H.; Schraa, G.; Stams, A.J. Growth of Pseudomonas chloritidismutans AW-1(T) on n-alkanes with chlorate as electron acceptor (2009), Appl. Microbiol. Biotechnol., 83, 739-747.
[Bansal 2009] Bansal, R.; Deobald, L.A.; Crawford, R.L.; Paszczynski, A.J.; Biodegradation 20, 603-620 (2009) Proteomic detection of proteins involved in perchlorate and chlorate metabolism
[Bansal 2011] Bansal, R.; Crawford, R.L.; Paszczynski, A.J. Peptide Biomarkers as Evidence of Perchlorate Biodegradation (2011), Appl. Environ. Microbiol., 77, 810-820.
[Balk 2010] Balk, M.; Mehboob, F.; van Gelder, A.H.; Rijpstra, W.I.; Damste, J.S.; Stams, A.J. (Per)chlorate reduction by an acetogenic bacterium, Sporomusa sp., isolated from an underground gas storage (2010), Appl. Microbiol. Biotechnol., 88, 595-603.
[Lindqvist 2012] Lindqvist, M.H.; Johansson, N.; Nilsson, T.; Rova, M. Expression of chlorite dismutase and chlorate reductase in the presence of oxygen and/or chlorate as the terminal electron acceptor in Ideonella dechloratans (2012), Appl. Environ. Microbiol., 78, 4380-4385.
[Martínez-Espinosa 2015] Martínez-Espinosa, R.M.; Richardson, D.J.; Bonete, M.J. Characterisation of chlorate reduction in the haloarchaeon Haloferax mediterranei (2015), Biochim. Biophys. Acta, 1850, 587-594.
[Liebensteiner 2016] Liebensteiner, M.G.; Oosterkamp, M.J.; Stams, A.J.M. Microbial respiration with chlorine oxyanions diversity and physiological and biochemical properties of chlorate and perchlorate-reducing microorganisms (2016), Ann. N. Y. Acad. Sci., 1365, 59-72 .
[Hellberg Lindqvist 2015] Hellberg Lindqvist, M.; Nilsson, T.; Sundin, P.; Rova, M. Chlorate reductase is cotranscribed with cytochrome c and other downstream genes in the gene cluster for chlorate respiration of Ideonella dechloratans (2015), FEMS Microbiol. Lett., 362, fnv019 .
[Barnum 2020] Barnum, T.P.; Coates, J.D. An uncharacterized clade in the DMSO reductase family of molybdenum oxidoreductases is a new type of chlorate reductase (2020), Environ. Microbiol. Rep., 12, 534-539 .